Text mining of the figure suggests these Homo sapiens genes: CD86, CD80, LAG3, CD163
Text mining of the figure suggests these Mus musculus genes: Cd86, Cd80, Icosl, Cd163

Caption: Immune suppressive functions of Tregs in the TME. Tumor cells can produce soluble factors (IL-10 and TGF-β), exosomes, and biological-competent proteins (Galectin 9 and PD-L1), which activate Tregs in the TME. Tregs release anti-inflammatory cytokines (IL-10, IL-35, and TGF-β) that directly inhibit the proliferation of effector T cells and neutrophils. They also produce perforin and granzymes to damage cell membrane and induce T cell apoptosis. In addition, high expression of CD39 and CD73 on Tregs facilitates the conversion of extracellular ATP to adenosine reducing the expansion of effector T cells. Moreover, Tregs consume IL-2 by expressing high level of CD25 (IL-2 receptor) and inhibit the proliferation of effector T cells. Tregs have been suggested to directly inhibit B cell, M2 macrophage, and effector T cells via the PD-1/PD-L1 pathway. Furthermore, Tregs contact with DCs through CTLA-4 and LAG-3. Blocking CTLA-4 can decrease the CD86/80 expression leading to upregulation of IDO. Tregs decrease the proliferation and effector functions of NK cells through IL-2 starvation and TGF-β dependent manner
Paper: Targeting regulatory T cells for immunotherapy in melanoma. Lili Huang, et al. Mol Biomed. 2021 Dec;2:11. PMC8591697, F2
Pathway figure: Targeting regulatory T cells for immunotherapy in melanoma
